Organism: Homo sapiens

Ligands in cell-cell communication lists:
- KLRF2 (Killer cell lectin-like receptor subfamily F member 2): listed by CellPhoneDB (via LIANA), Cellinker (via LIANA), ConnectomeDB2025; most lists have ligand and receptor the other way round; PMID 20194751

Receptor: CLEC2A
Protein name: C-type lectin domain family 2 member A